bafilomycin A1
Sus scrofa, Comparative Toxicogenomics Database, MeSH C040929

Bafilomycin A1 results in increased lipidation of protein:
- MAP1LC3B (PMID 36754226)

Interactions in context:
- bafilomycin A1 inhibits the reaction [Benzo(a)pyrene results in decreased expression of LAMP2 protein] (PMID 36754226)
- bafilomycin A1 inhibits the reaction [Benzo(a)pyrene results in decreased lipidation of MAP1LC3B protein] (PMID 36754226)
